4-Chloro-7-nitrobenzofurazan
Rattus norvegicus, Comparative Toxicogenomics Database, MeSH D009327

Effects on cell and tissue processes:
- [benzo(g)chrysene results in increased glutathione derivative biosynthetic process] which results in increased glutathionylation of 4-Chloro-7-nitrobenzofurazan, in Liver (PMID 28104439)
